Organism: Rhizorhabdus wittichii (strain DSM 6014 / CCUG 31198 / JCM 15750 / NBRC 105917 / EY 4224 / RW1) (Sphingomonas wittichii)

Sub-pathway: dUMP from dCTP (dUTP route)
Step 1 of 2: dCTP deaminase, gene dcd (Swit_4050), UniProt A5VDM8, EC 3.5.4.13
  dCTP + H2O + H(+) = dUTP + NH4(+) [RHEA:22680]
  Evidence for the pathway: by sequence model
Step 2 of 2: Deoxyuridine 5'-triphosphate nucleotidohydrolase, gene dut (Swit_4879), UniProt A5VG00, EC 3.6.1.23
  dUTP + H2O = dUMP + diphosphate + H(+) [RHEA:10248]
  Cofactors: Mg(2+)
  Evidence for the pathway: by sequence model

Pathway: dUMP biosynthesis (pyrimidine metabolism) in Rhizorhabdus wittichii (strain DSM 6014 / CCUG 31198 / JCM 15750 / NBRC 105917 / EY 4224 / RW1) (Sphingomonas wittichii).
